Pathway figure: Cholesterol and isoprenoid synthesis pathway which shows the inhibition of 3-hydroxy-3-methyl-glutaryl-coenzyme A (HMG-CoA) reductase by statins
Paper: Pleiotropic Effects of Statins on the Cardiovascular System. Adam Oesterle, et al. Circ Res. ;120(1):229-243. PMC5467317, F1
Possible Homo sapiens genes, matched automatically to the figure's text: RHOA, RAC1, CDC42

Caption: Cholesterol and isoprenoid synthesis pathway which shows the inhibition of 3-hydroxy-3-methyl-glutaryl-coenzyme A (HMG-CoA) reductase by statins. Decrease in isoprenylation of signaling molecules, such as Ras, Rho, and Rac, leads to the modulation of various signaling pathways. ROCK – rho associate protein kinase, NAD(P)H – nicotinamide adenine dinucleotide phosphate, eNOS – endothelial nitric oxide synthase, t-Pa – tissue-type plasminogen activator, ET-1 – endothelin 1, PAI-1 – plasminogen activator inhibitor 1.
